Olfr868 (MGI:MGI:3030702)
Organism: Mus musculus
Type: Gene Ontology causal activity model

Annotated activities:
- Or7e174 acts causally upstream of or within G protein-coupled receptor signaling pathway [sequence alignment: PMID 14611657]
- Or7e174 acts causally upstream of or within sensory perception of smell [sequence alignment: PMID 14611657]
- Or7e174 has olfactory receptor activity [sequence alignment: PMID 14611657]
Other statements:
- Or7e174 (located in membrane) [sequence alignment: PMID 14611657]